A lipid-related gene of Saccharomyces cerevisiae S288c (LIPID MAPS Proteome Database).

EC Number: 3.1.1.31
Catalytic Activity: 6-phospho-D-glucono-1,5-lactone + H(2)O = 6- phospho-D-gluconate.
Function: Hydrolysis of 6-phosphogluconolactone to 6- phosphogluconate. {ECO:0000269 PubMed:15454531}.
Pathway: Carbohydrate degradation; pentose phosphate pathway; D- ribulose 5-phosphate from D-glucose 6-phosphate (oxidative stage): step 2/3.
Similarity: Belongs to the glucosamine/galactosamine-6-phosphate isomerase family. 6-phosphogluconolactonase subfamily. {ECO:0000305}.
Subcellular Location: Cytoplasm {ECO:0000269 PubMed:14562095}. Nucleus {ECO:0000269 PubMed:14562095}.
KEGG pathways: Carbon metabolism; Pentose phosphate pathway
BioCyc pathways: pentose phosphate pathway (oxidative branch)
GO function: 6-phosphogluconolactonase activity (IDA)
GO process: pentose-phosphate shunt, oxidative branch (IEP)
GO component: cytoplasm (IEA); nucleus (IEA)
Domains: 6-phosphogluconolactonase, DevB-type; Glucosamine/galactosamine-6-phosphate isomerase

The entry described above is SOL3, 6-phosphogluconolactonase SOL3 (Saccharomyces cerevisiae S288c).